Pathway figure: Schematic representation of a model for chilling stress as ROS signaling and gene expression
Paper: ROS Signaling Pathways in Chilling Stress. John Einset, et al. Plant Signal Behav. 2007 Sep-Oct;2(5):365-367. PMC2634213, F2

Caption: Schematic representation of a model for chilling stress as ROS signaling and gene expression. A competing pathway based on GB action blocks ROS accumulation and alleviates chilling stress.
